Pathway figure: Schematic relationships between the wound-induced signal transduction mechanisms for the sesquiterpene biosynthesis and regulation in Aquilaria species for the agarwood production
Paper: Agarwood Induction: Current Developments and Future Perspectives. Cheng Seng Tan, et al. Front Plant Sci. 2019;10:122. PMC6374618, FIGURE 4
Automatic matches of the figure's words to Homo sapiens gene names (unchecked): IDS, KLHL27, MYC, MYB

Caption: Schematic relationships between the wound-induced signal transduction mechanisms for the sesquiterpene biosynthesis and regulation in Aquilaria species for the agarwood production. External stimuli trigger the Ca2+signaling pathway and induce the defense responses of Aquilaria species via hydrogen peroxide (H2O2) pathway, ethylene (ET) signals, Jasmonic acid (JA) signals, and salicylic acid (SA) signals. MeJA treatment triggers H2O2 production that can induce programmed cell death (PCD) and increase the sesquiterpene synthesis. These signaling molecules activate the transcription factors such as MYB, MYC, and WRKY, which will bind to the cis-element on the promoter of terpenes biosynthesis genes in the mevalonic acid (MVA) and methylerythritol phosphate (MEP) pathways and also the downstream terpene synthase genes (TPs). Direct and indirect interactions are shown as solid and dotted lines, respectively. AACT, acetyl-CoA C-acetyl transferase; HMGS, hydroxymethylglutaryl (HMG)-CoA synthase; HMGR, HMG-CoA reductase; MK, mevalonate kinase; MPK, phosphomevalonate kinase; MDD, mevalonate diphosphate decarboxylase; DXP, 1-deoxy-D-xylulose 5-phosphate; DXS, DXP synthase; DXR, DXP reductoisomerase; CMK, 4-(cytidine 50-diphospho)-2-C-methyl-D-erythritol kinase; MCS, 2-C-methyl-D-D-erythritol-2,4-cyclo diphosphate synthase; HDS, (E)-4-hydroxy-3-methylbut-2-enyl diphosphate synthase; IDS, isopentenyl diphosphate synthase; GPS, geranyl disphosphate synthase; GGPS, geranylgeranyl diphosphate synthase.
